MNXR102931: Phospholipid: diacylglycerol acyltransferase (18:1(11Z))

Reaction: 1,2-Diacyl-sn-glycerol (1,2-di-(11Z)-octadecenoyl, 18:1(11Z)/18:1(11Z)) + 1-(11Z)-octadecenoyl,2-(11Z)-octadecenoyl-sn-glycerol 3-phosphate = TG(18:1(11Z)/18:1(11Z)/18:1(11Z)) + 1-(11E-octadecenoyl)-sn-glycero-3-phosphate
Not balanced or not checked.
Compounds:
- 1,2-Diacyl-sn-glycerol (1,2-di-(11Z)-octadecenoyl, 18:1(11Z)/18:1(11Z)) (MNXM145577; biggM:12dgr18111Z18111Z)
- 1-(11Z)-octadecenoyl,2-(11Z)-octadecenoyl-sn-glycerol 3-phosphate (MNXM145833; biggM:pa18111Z18111Z)
- TG(18:1(11Z)/18:1(11Z)/18:1(11Z)) (MNXM146241; chebi:171447), C57H104O6, charge 0, SMILES CCCCCC/C=C\CCCCCCCCCC(=O)OCC(COC(=O)CCCCCCCCC/C=C\CCCCCC)OC(=O)CCCCCCCCC/C=C\CCCCCC
- 1-(11E-octadecenoyl)-sn-glycero-3-phosphate (MNXM732145; slm:000020617), C21H39O7P, charge -2, SMILES CCCCCC/C=C/CCCCCCCCCC(=O)OC[C@@H](O)COP(=O)([O-])[O-]

The same reaction in each source database:
- BiGG PLDAGAT18111Z18111Z18111Z2 (Phospholipid: diacylglycerol acyltransferase (18:1(11Z))): 1-octadec-11-enoyl-sn-glycerol 3-phosphate + Triacylglycerol (18:1(11Z)/18:1(11Z)/18:1(11Z)) = 1,2-Diacyl-sn-glycerol (1,2-di-(11Z)-octadecenoyl, 18:1(11Z)/18:1(11Z)) + 1-(11Z)-octadecenoyl,2-(11Z)-octadecenoyl-sn-glycerol 3-phosphate
